Curated chemical-gene interactions, Comparative Toxicogenomics Database (part 17 of 41)
Organism: Mus musculus

- PANX1 gene mutant form inhibits the reaction [[the compound co-treated with Choline deficiency] results in increased expression of IL2 protein] (PMID 29246445)
- [PRF1 protein co-treated with RAG2 protein] affects the reaction [[bromodichloromethane co-treated with the compound] results in increased expression of IL2 mRNA] (PMID 24211274)
- 3-(indol-3-yl)propionic acid inhibits the reaction [the compound results in decreased secretion of IL25 protein] (PMID 35509122)
- 3-(indol-3-yl)propionic acid inhibits the reaction [the compound results in decreased expression of IL33 mRNA] (PMID 35509122)
- 3-(indol-3-yl)propionic acid inhibits the reaction [the compound results in decreased expression of IL4 mRNA] (PMID 35509122)
- [the compound co-treated with Choline deficiency] results in increased expression of IL4 protein (PMID 29246445)
- PANX1 gene mutant form inhibits the reaction [[the compound co-treated with Choline deficiency] results in increased expression of IL4 protein] (PMID 29246445)
- [Trichloroethylene co-treated with the compound] results in increased expression of IL4 mRNA (PMID 29669109)
- 3-(indol-3-yl)propionic acid inhibits the reaction [the compound results in decreased expression of IL5 mRNA] (PMID 35509122)
- 1,1-dimethylbutyl-1-deoxy-Delta(9)-THC inhibits the reaction [the compound results in increased expression of IL6 mRNA] (PMID 32949586)
- 1,1-dimethylbutyl-1-deoxy-Delta(9)-THC inhibits the reaction [the compound results in increased expression of IL6 protein] (PMID 32949586)
- 14-hydroxydocosahexaenoic acid inhibits the reaction [[the compound co-treated with Cholesterol, Dietary] promotes the reaction [Silver Compounds results in increased expression of IL6 mRNA]] (PMID 34601004)
- 14-hydroxydocosahexaenoic acid inhibits the reaction [[the compound co-treated with Cholesterol, Dietary] promotes the reaction [Silver Compounds results in increased expression of IL6 protein]] (PMID 34601004)
- 14-hydroxydocosahexaenoic acid inhibits the reaction [[Silver Compounds results in increased susceptibility to [the compound co-treated with Cholesterol, Dietary]] which results in increased expression of IL6 mRNA] (PMID 34601004)
- 14-hydroxydocosahexaenoic acid inhibits the reaction [[Silver Compounds results in increased susceptibility to [the compound co-treated with Cholesterol, Dietary]] which results in increased expression of IL6 protein] (PMID 34601004)
- 17-hydroxy-4,7,10,13,15,19-docosahexaenoic acid inhibits the reaction [[the compound co-treated with Cholesterol, Dietary] promotes the reaction [Silver Compounds results in increased expression of IL6 mRNA]] (PMID 34601004)
- 17-hydroxy-4,7,10,13,15,19-docosahexaenoic acid inhibits the reaction [[the compound co-treated with Cholesterol, Dietary] promotes the reaction [Silver Compounds results in increased expression of IL6 protein]] (PMID 34601004)
- 17-hydroxy-4,7,10,13,15,19-docosahexaenoic acid inhibits the reaction [[Silver Compounds results in increased susceptibility to [the compound co-treated with Cholesterol, Dietary]] which results in increased expression of IL6 mRNA] (PMID 34601004)
- 17-hydroxy-4,7,10,13,15,19-docosahexaenoic acid inhibits the reaction [[Silver Compounds results in increased susceptibility to [the compound co-treated with Cholesterol, Dietary]] which results in increased expression of IL6 protein] (PMID 34601004)
- 18(R)-hydroxyeicosapentaenoic acid inhibits the reaction [[the compound co-treated with Cholesterol, Dietary] promotes the reaction [Silver Compounds results in increased expression of IL6 mRNA]] (PMID 34601004)
- 18(R)-hydroxyeicosapentaenoic acid inhibits the reaction [[the compound co-treated with Cholesterol, Dietary] promotes the reaction [Silver Compounds results in increased expression of IL6 protein]] (PMID 34601004)
- 18(R)-hydroxyeicosapentaenoic acid inhibits the reaction [[Silver Compounds results in increased susceptibility to [the compound co-treated with Cholesterol, Dietary]] which results in increased expression of IL6 mRNA] (PMID 34601004)
- 18(R)-hydroxyeicosapentaenoic acid inhibits the reaction [[Silver Compounds results in increased susceptibility to [the compound co-treated with Cholesterol, Dietary]] which results in increased expression of IL6 protein] (PMID 34601004)
- 2-(2,5-difluorophenyl)-5-(2-(methylsulfonyl)-2,6-dihydropyrrolo(3,4-c)pyrazol-5(4H)-yl)tetrahydro-2H-pyran-3-amine inhibits the reaction [the compound results in increased expression of IL6 protein] (PMID 34533252)
- [2,3,5-trichloro-6-phenyl-(1,4)benzoquinone co-treated with the compound] results in increased expression of IL6 mRNA (PMID 32434321)
- [2,3,5-trichloro-6-phenyl-(1,4)benzoquinone co-treated with the compound] results in increased expression of IL6 protein (PMID 32434321)
- 2,4-Dichlorophenoxyacetic Acid inhibits the reaction [[Sucrose co-treated with the compound] results in increased expression of IL6 mRNA] (PMID 37516258)
- 3-(indol-3-yl)propionic acid inhibits the reaction [the compound results in increased expression of IL6 mRNA] (PMID 35509122)
- 5-(3-methoxy-5-(4-methoxystyryl)phenoxy)-2,2-dimethylpentanoic acid analog inhibits the reaction [the compound results in increased expression of IL6 protein] (PMID 30745416)
- alisol B inhibits the reaction [[the compound co-treated with Carbon Tetrachloride] results in increased expression of IL6 mRNA] (PMID 35745142)
- aucubin affects the reaction [[LDLR protein affects the susceptibility to the compound] which affects the expression of IL6 mRNA] (PMID 36108984)
- aucubin affects the reaction [[LDLR protein affects the susceptibility to the compound] which affects the expression of IL6 protein] (PMID 36108984)
- bardoxolone methyl inhibits the reaction [the compound results in increased expression of IL6 protein] (PMID 27417254)
- bergenin inhibits the reaction [[Streptozocin co-treated with the compound] results in increased secretion of IL6 protein] (PMID 37482253)
- [bisphenol A co-treated with the compound] results in increased expression of IL6 protein (PMID 34749877)
- bisphenol A promotes the reaction [the compound results in increased expression of IL6 mRNA] (PMID 33254826, 33265944)
- celastrol inhibits the reaction [the compound results in increased expression of IL6 protein] (PMID 35679966)
- Chromium inhibits the reaction [the compound results in increased expression of IL6 protein] (PMID 21134603)
- cobaltiprotoporphyrin inhibits the reaction [the compound results in increased expression of IL6 mRNA] (PMID 26026874)
- cobaltiprotoporphyrin inhibits the reaction [the compound results in increased expression of IL6 protein] (PMID 26026874)
- Coptidis rhizoma extract inhibits the reaction [the compound results in increased expression of IL6 protein] (PMID 38103844)
- [the compound co-treated with Allura Red AC Dye] results in increased expression of IL6 protein (PMID 37719200)
- [the compound co-treated with aroclor 1260] results in increased expression of IL6 protein (PMID 24998970)
- [the compound co-treated with bisphenol A co-treated with Cholesterol] results in increased secretion of IL6 protein (PMID 33239236)
- [the compound co-treated with Carbon Tetrachloride] results in increased expression of IL6 mRNA (PMID 35745142)
- [the compound co-treated with Cholesterol, Dietary co-treated with Dietary Sucrose co-treated with Fructose co-treated with Ethanol] results in increased expression of IL6 protein (PMID 37271273)
- [the compound co-treated with Cholesterol, Dietary co-treated with Dietary Sucrose co-treated with Fructose] results in increased expression of IL6 protein (PMID 37271273)
- [the compound co-treated with Cholesterol, Dietary] promotes the reaction [Silver Compounds results in increased expression of IL6 mRNA] (PMID 34601004)
- [the compound co-treated with Cholesterol, Dietary] promotes the reaction [Silver Compounds results in increased expression of IL6 protein] (PMID 34601004)
- [the compound co-treated with Dietary Sucrose] results in increased expression of IL6 mRNA (PMID 31273855)
- [the compound co-treated with Dietary Sugars] results in increased expression of IL6 protein (PMID 28611668)
- [the compound co-treated with Streptozocin] results in increased expression of and results in increased secretion of IL6 protein (PMID 29988851)
- [the compound co-treated with Streptozocin] results in increased expression of IL6 mRNA (PMID 27769711)
- [the compound co-treated with Streptozocin] results in increased expression of IL6 protein (PMID 27769711)
- the compound promotes the reaction [arsenic acid results in increased expression of IL6 mRNA] (PMID 18296743)
- the compound promotes the reaction [arsenite results in increased expression of IL6 mRNA] (PMID 18296743)
- the compound promotes the reaction [[Gasoline co-treated with Vehicle Emissions] results in increased secretion of IL6 protein] (PMID 31132127)
- the compound results in increased expression of and results in increased secretion of IL6 protein (PMID 33982526)
- Diosgenin inhibits the reaction [the compound results in increased expression of IL6 mRNA] (PMID 26408789)
- embelin inhibits the reaction [the compound results in increased expression of IL6 protein] (PMID 32735172)
- esculetin inhibits the reaction [[the compound co-treated with Streptozocin] results in increased expression of IL6 mRNA] (PMID 27769711)
- esculetin inhibits the reaction [[the compound co-treated with Streptozocin] results in increased expression of IL6 protein] (PMID 27769711)
- fenugreek seed meal inhibits the reaction [the compound results in increased expression of IL6 mRNA] (PMID 32768577)
- Folic Acid inhibits the reaction [the compound results in increased expression of IL6 protein] (PMID 29986310)
- gastrodin inhibits the reaction [the compound results in increased expression of IL6 mRNA] (PMID 26634892)
- geraniol inhibits the reaction [the compound results in increased expression of IL6 protein] (PMID 27107694)
- Glucagon analog inhibits the reaction [[the compound co-treated with Streptozocin] results in increased expression of and results in increased secretion of IL6 protein] (PMID 29988851)
- [imidacloprid co-treated with the compound] results in decreased expression of IL6 mRNA (PMID 33487623)
- [INT 131 co-treated with the compound co-treated with Dietary Sugars] results in decreased expression of IL6 mRNA (PMID 28611668)
- INT 131 inhibits the reaction [[the compound co-treated with Dietary Sugars] results in increased expression of IL6 protein] (PMID 28611668)
- iodopravadoline inhibits the reaction [1,1-dimethylbutyl-1-deoxy-Delta(9)-THC inhibits the reaction [the compound results in increased expression of IL6 mRNA]] (PMID 32949586)
- iodopravadoline inhibits the reaction [1,1-dimethylbutyl-1-deoxy-Delta(9)-THC inhibits the reaction [the compound results in increased expression of IL6 protein]] (PMID 32949586)
- lac dye inhibits the reaction [the compound results in increased expression of IL6 mRNA] (PMID 36828244)
- [LDLR protein affects the susceptibility to the compound] which affects the expression of IL6 mRNA (PMID 36108984)
- [LDLR protein affects the susceptibility to the compound] which affects the expression of IL6 protein (PMID 36108984)
- [Methionine deficiency co-treated with Choline deficiency co-treated with the compound] results in increased expression of IL6 protein (PMID 31678261)
- Minocycline inhibits the reaction [the compound results in increased expression of IL6 protein] (PMID 21719015)
- neohesperidin inhibits the reaction [the compound results in increased expression of IL6 mRNA] (PMID 32759940)
- N-(oxo-5,6-dihydrophenanthridin-2-yl)-N,N-dimethylacetamide hydrochloride inhibits the reaction [[the compound co-treated with Dietary Sucrose] results in increased expression of IL6 mRNA] (PMID 31273855)
- nuciferine inhibits the reaction [the compound results in increased expression of and results in increased secretion of IL6 protein] (PMID 33982526)
- nuciferine inhibits the reaction [the compound results in increased expression of IL6 protein] (PMID 38006352)
- obeticholic acid inhibits the reaction [the compound results in increased expression of IL6 protein] (PMID 30745416, 38103844)
- Orlistat inhibits the reaction [the compound results in increased expression of IL6 protein] (PMID 32735172)
- [PANX1 gene mutant form affects the susceptibility to [the compound co-treated with Choline deficiency]] which results in decreased expression of IL6 protein (PMID 29246445)
- [Particulate Matter co-treated with the compound] results in increased secretion of IL6 protein (PMID 31513887)
- Plant Extracts inhibits the reaction [the compound results in increased expression of IL6 mRNA] (PMID 30713255)
- Plant Extracts inhibits the reaction [the compound results in increased expression of IL6 protein] (PMID 20132043)
- Plant Oils inhibits the reaction [the compound results in increased expression of IL6 mRNA] (PMID 30597221)
- propamocarb promotes the reaction [the compound results in increased expression of IL6 protein] (PMID 34426332)
- PTN protein affects the reaction [the compound results in increased expression of IL6 mRNA] (PMID 36566969)
- puerarin inhibits the reaction [[the compound co-treated with Dietary Sucrose] results in increased expression of IL6 mRNA] (PMID 31273855)
- Quercetin inhibits the reaction [the compound results in increased expression of IL6 mRNA] (PMID 24465016)
- Quercetin inhibits the reaction [the compound results in increased expression of IL6 protein] (PMID 24465016)
- Quinic Acid inhibits the reaction [the compound results in increased expression of IL6 mRNA] (PMID 36006763)
- RALBP1 protein affects the reaction [the compound results in increased expression of IL6 mRNA] (PMID 23821548)
- Resveratrol inhibits the reaction [the compound results in increased expression of IL6] (PMID 24629563)
- Resveratrol inhibits the reaction [the compound results in increased expression of IL6 mRNA] (PMID 26423427)
- Resveratrol inhibits the reaction [the compound results in increased expression of IL6 protein] (PMID 29197120, 30745416)
- [Rosiglitazone co-treated with the compound co-treated with Dietary Sugars] results in decreased expression of IL6 mRNA (PMID 28611668)
- Rosiglitazone inhibits the reaction [[the compound co-treated with Dietary Sugars] results in increased expression of IL6 protein] (PMID 28611668)
- scutellarin inhibits the reaction [[Streptozocin co-treated with the compound] results in increased expression of IL6 mRNA] (PMID 34610774)
- [Silver Compounds results in increased susceptibility to [the compound co-treated with Cholesterol, Dietary]] which results in increased expression of IL6 mRNA (PMID 34601004)
- [Silver Compounds results in increased susceptibility to [the compound co-treated with Cholesterol, Dietary]] which results in increased expression of IL6 protein (PMID 34601004)
- SIRT1 gene mutant form inhibits the reaction [cobaltiprotoporphyrin inhibits the reaction [the compound results in increased expression of IL6 mRNA]] (PMID 26026874)
- Smoke affects the reaction [[Methionine deficiency co-treated with Choline deficiency co-treated with the compound] results in increased expression of IL6 protein] (PMID 31678261)
- SNHG14 affects the reaction [the compound results in increased expression of IL6 protein] (PMID 37009739)
- [Streptozocin co-treated with the compound] results in increased expression of IL6 mRNA (PMID 34610774)
- [Streptozocin co-treated with the compound] results in increased secretion of IL6 protein (PMID 37482253)
- [Sucrose co-treated with the compound] results in increased expression of IL6 mRNA (PMID 37516258)
- [[TCRD protein affects the susceptibility to the compound] which affects the susceptibility to Ozone] which affects the expression of IL6 protein (PMID 27472835)
- TLR4 protein affects the reaction [bisphenol A promotes the reaction [the compound results in increased expression of IL6 mRNA]] (PMID 33254826)
- trelagliptin inhibits the reaction [the compound results in increased expression of IL6 protein] (PMID 33421258)
- [Zinc co-treated with Nickel co-treated with Cobalt] affects the reaction [the compound affects the expression of IL6 mRNA] (PMID 23503329)
- 3,4,3',4'-tetrachlorobiphenyl inhibits the reaction [the compound results in increased expression of IL6RA mRNA] (PMID 19467301)
- the compound inhibits the reaction [Trichloroethylene results in increased expression of IL6RA mRNA] (PMID 29669109)
- Trichloroethylene promotes the reaction [the compound results in increased expression of IL6ST mRNA] (PMID 29669109)
- [the compound co-treated with Choline deficiency] results in increased expression of IL7 protein (PMID 29246445)
- PANX1 gene mutant form inhibits the reaction [[the compound co-treated with Choline deficiency] results in increased expression of IL7 protein] (PMID 29246445)
- [the compound co-treated with Choline deficiency] results in increased expression of IL9 protein (PMID 29246445)
- PANX1 gene mutant form inhibits the reaction [[the compound co-treated with Choline deficiency] results in increased expression of IL9 protein] (PMID 29246445)
- 3,4,3',4'-tetrachlorobiphenyl inhibits the reaction [the compound results in increased expression of ILDR2 mRNA] (PMID 19467301)
- [LEPR gene mutant form results in increased susceptibility to the compound] which results in decreased expression of IMMT protein (PMID 35235096)
- [Streptozocin co-treated with the compound co-treated with Diethylhexyl Phthalate] results in decreased expression of INAVA mRNA (PMID 33484791)
- 3,4,3',4'-tetrachlorobiphenyl inhibits the reaction [the compound results in increased expression of INF2 mRNA] (PMID 19467301)
- [Streptozocin co-treated with the compound] results in increased expression of INHBB mRNA (PMID 29127188)
- [the compound co-treated with Choline deficiency] results in increased expression of INHBE mRNA (PMID 29246445)
- PANX1 gene mutant form inhibits the reaction [[the compound co-treated with Choline deficiency] results in increased expression of INHBE mRNA] (PMID 29246445)
- [the compound co-treated with Streptozocin] results in increased expression of INPP5K mRNA (PMID 33812996)
- NUS1 protein inhibits the reaction [[the compound co-treated with Streptozocin] results in increased expression of INPP5K mRNA] (PMID 33812996)
- 5-chloro-1-(4-chlorobenzyl)-3-(phenylthio)indole-2-carboxylic acid inhibits the reaction [the compound results in increased expression of INS protein] (PMID 12554792)
- [decabromobiphenyl ether co-treated with the compound] results in increased secretion of INS protein (PMID 30468867)
- [the compound co-treated with Particulate Matter] inhibits the reaction [INS protein results in increased phosphorylation of NOS2 protein] (PMID 27128347)
- the compound inhibits the reaction [INS protein results in increased phosphorylation of IRS1 protein] (PMID 30213948)
- the compound inhibits the reaction [INS protein results in increased phosphorylation of NOS2 protein] (PMID 27128347)
- [Dietary Sucrose co-treated with the compound] results in increased expression of INS protein (PMID 28433925)
- METRNL protein inhibits the reaction [the compound inhibits the reaction [INS protein results in increased phosphorylation of IRS1 protein]] (PMID 30213948)
- 1,1-dimethylbutyl-1-deoxy-Delta(9)-THC inhibits the reaction [the compound results in decreased susceptibility to INS1 protein] (PMID 32949586)
- [1-Deoxynojirimycin co-treated with Polysaccharides] inhibits the reaction [[the compound co-treated with Streptozocin] results in decreased expression of and results in decreased secretion of INS1 protein] (PMID 25446853)
- 2-(2,5-difluorophenyl)-5-(2-(methylsulfonyl)-2,6-dihydropyrrolo(3,4-c)pyrazol-5(4H)-yl)tetrahydro-2H-pyran-3-amine inhibits the reaction [the compound results in increased expression of INS1 protein] (PMID 34533252)
- 3-N-1(spermine)-7, 24-dihydroxy-5-cholestane 24-sulfate inhibits the reaction [the compound results in increased expression of INS1 protein] (PMID 20075852, 28899902)
- 4-(4-(2,4-dioxothiazolidin-5-ylidenemethyl)-2-methoxyphenoxy)-3-trifluoromethylbenzonitrile inhibits the reaction [the compound results in increased expression of INS1 protein] (PMID 21218783)
- 4-(4-fluorophenyl)sulfonyl-5-methylthio-2-phenyloxazole analog inhibits the reaction [the compound results in increased expression of INS1 protein] (PMID 29650965)
- 5,10,15,20-tetrakis(4-sulfonatophenyl)porphyrinato iron(III) chloride inhibits the reaction [the compound inhibits the reaction [INS1 protein binds to PIK3R1 protein]] (PMID 19682478)
- 5,10,15,20-tetrakis(4-sulfonatophenyl)porphyrinato iron(III) chloride inhibits the reaction [the compound inhibits the reaction [INS1 protein results in increased activity of PIK3R1 protein]] (PMID 19682478)
- 5,10,15,20-tetrakis(4-sulfonatophenyl)porphyrinato iron(III) chloride inhibits the reaction [the compound inhibits the reaction [INS1 protein results in increased phosphorylation of INSR protein]] (PMID 19682478)
- 5,10,15,20-tetrakis(4-sulfonatophenyl)porphyrinato iron(III) chloride inhibits the reaction [the compound inhibits the reaction [INS1 protein results in increased phosphorylation of IRS1 protein]] (PMID 19682478)
- 5,10,15,20-tetrakis(4-sulfonatophenyl)porphyrinato iron(III) chloride inhibits the reaction [the compound results in increased expression of INS1 protein] (PMID 19682478)
- aroclor 1260 inhibits the reaction [the compound results in increased expression of INS1 protein] (PMID 24998970)
- aza-(6)-gingerol inhibits the reaction [the compound results in increased expression of INS1 protein] (PMID 21851089)
- bisphenol A promotes the reaction [the compound results in increased expression of INS1 protein] (PMID 23493373, 33254826, 33265944)
- bisphenol S affects the reaction [the compound results in increased expression of INS1 protein] (PMID 27241191)
- celastrol affects the reaction [[the compound affects the susceptibility to INS1 protein] which affects the oxidation of Glucose] (PMID 35679966)
- celastrol affects the reaction [[the compound affects the susceptibility to INS1 protein] which affects the uptake of Glucose] (PMID 35679966)
- celastrol inhibits the reaction [the compound results in increased expression of INS1 protein] (PMID 35679966)
- [Cholesterol, Dietary co-treated with the compound] results in increased expression of INS1 protein (PMID 30208301)
- Curcumin inhibits the reaction [the compound results in increased expression of INS1 protein] (PMID 27208389)
- [the compound affects the susceptibility to INS1 protein] which affects the oxidation of Glucose (PMID 35679966)
- [the compound affects the susceptibility to INS1 protein] which affects the uptake of Glucose (PMID 35679966)
- [the compound co-treated with 2-chloro-N-(4-chlorobiphenyl-2-yl)nicotinamide co-treated with Captan co-treated with Chlorpyrifos co-treated with thiacloprid co-treated with Thiophanate co-treated with Ziram] results in increased expression of INS1 protein (PMID 32745781)
- [the compound co-treated with Dietary Sucrose] results in increased expression of INS1 protein (PMID 26042203)
- [the compound co-treated with Particulate Matter] results in increased secretion of INS1 protein (PMID 27128347)
- [the compound co-treated with Streptozocin] results in decreased expression of and results in decreased secretion of INS1 protein (PMID 25446853)
- [the compound co-treated with Streptozocin] results in decreased expression of INS1 mRNA (PMID 33359794)
- [the compound co-treated with Streptozocin] results in decreased expression of INS1 protein (PMID 27769711, 33359794)
- [the compound co-treated with Streptozocin] results in increased expression of and results in increased secretion of INS1 protein (PMID 29988851)
- [the compound co-treated with Sucrose] results in increased expression of INS1 protein (PMID 25909471)
- the compound inhibits the reaction [INS1 protein binds to PIK3R1 protein] (PMID 19682478)
- the compound inhibits the reaction [INS1 protein results in increased activity of PIK3R1 protein] (PMID 19682478)
- the compound inhibits the reaction [INS1 protein results in increased phosphorylation of INSR protein] (PMID 19682478)
- the compound inhibits the reaction [INS1 protein results in increased phosphorylation of IRS1 protein] (PMID 19682478)
- the compound promotes the reaction [imidacloprid results in increased secretion of INS1 protein] (PMID 27960282)
- [Dietary Sucrose co-treated with the compound co-treated with bisphenol A co-treated with Diethylhexyl Phthalate co-treated with Tetrachlorodibenzodioxin co-treated with 2,4,5,2',4',5'-hexachlorobiphenyl] results in increased secretion of INS1 protein (PMID 30722647)
- [Dietary Sucrose co-treated with the compound] results in increased expression of INS1 protein (PMID 32784060)
- [Dietary Sucrose co-treated with the compound] results in increased secretion of INS1 protein (PMID 30722647)
- Diethylstilbestrol promotes the reaction [the compound results in increased expression of INS1 protein] (PMID 23493373)
- gingerol inhibits the reaction [the compound results in increased expression of INS1 protein] (PMID 21851089)
- ginsenoside Rg3 inhibits the reaction [[Streptozocin co-treated with the compound] results in decreased expression of INS1 protein] (PMID 39579577)
- ginsenoside Rh4 inhibits the reaction [[the compound co-treated with Streptozocin] results in decreased expression of INS1 mRNA] (PMID 33359794)
- ginsenoside Rh4 inhibits the reaction [[the compound co-treated with Streptozocin] results in decreased expression of INS1 protein] (PMID 33359794)
- Glucagon analog inhibits the reaction [[the compound co-treated with Streptozocin] results in increased expression of and results in increased secretion of INS1 protein] (PMID 29988851)
- hexabromocyclododecane promotes the reaction [the compound results in increased expression of INS1 protein] (PMID 24398136)
- imidacloprid promotes the reaction [the compound results in increased secretion of INS1 protein] (PMID 27960282)
- [INSR protein affects the susceptibility to the compound] which affects the expression of INS1 protein (PMID 34801552)
- iodopravadoline inhibits the reaction [1,1-dimethylbutyl-1-deoxy-Delta(9)-THC inhibits the reaction [the compound results in decreased susceptibility to INS1 protein]] (PMID 32949586)
- KCNMA1 gene mutant form inhibits the reaction [the compound results in increased secretion of INS1 protein] (PMID 27605626)
- lac dye inhibits the reaction [the compound results in increased expression of INS1 protein] (PMID 36828244)
- Metformin inhibits the reaction [[Streptozocin co-treated with the compound] results in increased expression of INS1 protein] (PMID 37337224)
- MRTFA protein affects the reaction [the compound results in increased expression of INS1 protein] (PMID 33779332)
- [[NR1H4 protein co-treated with the compound] results in increased susceptibility to caffeic acid phenethyl ester] which results in decreased expression of INS1 protein (PMID 28223344)
- Plant Oils inhibits the reaction [the compound results in increased expression of INS1 protein] (PMID 30597221)
- PYCARD gene mutant form inhibits the reaction [the compound results in increased expression of INS1 protein] (PMID 24508291)
- Quercetin inhibits the reaction [the compound results in increased expression of INS1 protein] (PMID 24465016)
- Rimonabant inhibits the reaction [the compound results in increased expression of INS1 protein] (PMID 30910812)
- Rimonabant inhibits the reaction [the compound results in increased secretion of INS1 protein] (PMID 19030233)
- [SMAD2 protein affects the susceptibility to the compound] which affects the secretion of INS1 protein (PMID 34582892)
- [sodium arsenite co-treated with the compound] results in decreased secretion of INS1 protein (PMID 30097599)
- sodium arsenite inhibits the reaction [the compound results in increased secretion of INS1 protein] (PMID 28283972)
- sodium arsenite promotes the reaction [the compound results in decreased secretion of INS1 protein] (PMID 29755549)
- Sodium Selenite promotes the reaction [[Streptozocin co-treated with the compound] results in increased expression of INS1 protein] (PMID 26522834)
- [Streptozocin co-treated with the compound co-treated with Diethylhexyl Phthalate] results in increased expression of INS1 protein (PMID 33484791)
- [Streptozocin co-treated with the compound] results in decreased expression of INS1 protein (PMID 32410268, 33450223, 39579577)
- [Streptozocin co-treated with the compound] results in increased expression of INS1 protein (PMID 26522834, 37337224)
- tianhuang inhibits the reaction [[Streptozocin co-treated with the compound] results in increased expression of INS1 protein] (PMID 37337224)
- trelagliptin inhibits the reaction [the compound results in increased expression of INS1 protein] (PMID 33421258)
- trigonelline inhibits the reaction [[Cholesterol, Dietary co-treated with the compound] results in increased expression of INS1 protein] (PMID 30208301)
- 4-(4-fluorophenyl)sulfonyl-5-methylthio-2-phenyloxazole analog inhibits the reaction [the compound results in increased expression of INS2 protein] (PMID 29650965)
- [the compound co-treated with Streptozocin] results in decreased expression of INS2 mRNA (PMID 33359794)
- [Diethylhexyl Phthalate co-treated with Streptozocin co-treated with the compound] results in increased expression of INS2 mRNA (PMID 33484791)

Compound: Dietary Fats (MeSH D004041)
